Response and regulatory mechanisms of heat resistance in pathogenic fungi
Response and regulatory mechanisms of heat resistance in pathogenic fungi. Wei Xiao, et al. Appl Microbiol Biotechnol. 2022 Aug 9 ;106(17):5415-5431. PMC9360699, F1

Regulatory mechanism of high-osmolarity glycerol (HOG) and the cell wall integrity (CWI) pathway under heat stress. Heat shock stimulates intracellular glycerol outflow through the HOG pathway and CWI pathway, thus decreasing expansion pressure
